Type: small molecule
Organism: Homo sapiens

Curated causal relations that act on it:
PGM2 (Phosphopentomutase) down-regulates the quantity of [this small molecule] by chemical modification.
  Evidence (PMID 17804405; Homo sapiens): Phosphopentomutase catalyzes the conversion of the nucleoside breakdown products ribose 1-phosphate and deoxyribose 1-phosphate to the corresponding 5-phosphopentoses. The role of phosphopentomutase is to utilize ribose 1-phosphate and deoxyribose 1-phosphate, which are formed by purine nucleoside phosphorylase and uridine phosphorylase. Using catalytic efficiency as a criterion, PGM2 acted more than 10-fold better as a phosphopentomutase (both on deoxyribose 1-phosphate and on ribose 1-phosphate) than as a phosphoglucomutase.

PNP (Purine nucleoside phosphorylase) down-regulates the quantity of [this small molecule] by chemical modification.
  Evidence (PMID 35063692; Homo sapiens): Purine nucleoside phosphorylase (PNP) is a key enzyme in the purine salvage pathway. Inosine and guanosine and the respective deoxynucleosides are substrates of this enzyme. Adenosine and deoxyadenosine are mainly deaminated by adenosine deaminase respectively to inosine and deoxyinosine which are in turn catabolized by PNP

UPP1 (Uridine phosphorylase 1) down-regulates the quantity of [this small molecule] by chemical modification.
  Evidence (PMID 21855639; Homo sapiens): Uridine phosphorylase (UPP) catalyzes the reversible conversion of uridine to uracil and ribose-1-phosphate and plays an important pharmacological role in activating fluoropyrimidine nucleoside chemotherapeutic agents such as 5-fluorouracil and capecitabine. Most vertebrate animals, including humans, possess two homologs of this enzyme (UPP1 & UPP2), of which UPP1 has been more thoroughly studied and is better characterized

UPP2 (Uridine phosphorylase 2) down-regulates the quantity of [this small molecule] by chemical modification.
  Evidence (PMID 21855639; Homo sapiens): Uridine phosphorylase (UPP) catalyzes the reversible conversion of uridine to uracil and ribose-1-phosphate and plays an important pharmacological role in activating fluoropyrimidine nucleoside chemotherapeutic agents such as 5-fluorouracil and capecitabine. Most vertebrate animals, including humans, possess two homologs of this enzyme (UPP1 & UPP2), of which UPP1 has been more thoroughly studied and is better characterized

Regulated entity: alpha-D-ribose 1-phosphate(2-)
Identifier: CHEBI:57720